Pathway figure: Inflammatory mediator prostaglandin E2 in colorectal cancer
Paper: Inflammatory mediator prostaglandin E2 in colorectal cancer. Dingzhi Wang, et al. Cancer J. ;19(6):502-510. PMC4797645, Figure 1

Caption: Arachidonic acid (AA) is a polyunsaturated fatty acid that constitutes the phospholipid domain of most cell membranes and is liberated from the cellular membranes by cytoplasmic phospholipase A2 (cPLA2). Free AA can be metabolized to eicosanoids through three major pathways: the cyclooxygenase (COX), the lipoxygenase (LOX), and the cytochrome P-450 monooxygenase pathway. In the COX pathway, the key step is the enzymatic conversion of the AA to intermediate PGG2, which is then reduced to an intermediate PGH2 by the peroxidase activity of COX. PGH2 is sequentially metabolized to prostanoids, including prostaglandins (PGs) and thromboxanes (TXs) via specific PG and TX synthases. The MRP gene family is comprised of efflux transporters for both PGs while PGT is an influx transporter for PGs. 15-PGDH mainly metabolizes the intracellular PGE2 and PGF2α to a stable 13,14-dihydro-15-keto-PGA2 (PGEM) and 13,14-dihydro-15-keto-PGF2α.
